# hsa-miR-125b-5p

Organism: Mus musculus
Source: miRTarBase
Content: experimentally tested microRNA to target interactions; genes are those of the organism named

Repressed targets with strong evidence (3):
- Bak1 (BCL2-antagonist/killer 1): Luciferase reporter assay, qRT-PCR, Western blot; PMID 20886540
- Prtg (protogenin): Luciferase reporter assay; PMID 23754433
- Tef (thyrotroph embryonic factor): Immunofluorescence, qRT-PCR, Western blot (site GAGGGTGTGTTTGTTTGCTCAGGGCGGGCA); PMID 21347262

Weak evidence from HITS-CLIP聽, PMID 24038734 (3):
- Cd59a (CD59a antigen)
- Tnfrsf10b (tumor necrosis factor receptor superfamily, member 10b)
- Wars1 (tryptophanyl-tRNA synthetase1)
